One subsystem of Capuani2015 - Human Core Catabolic Network (BioModels MODEL1506170000), a genome-scale metabolic model of Homo sapiens: 4 reactions.

- 8 Acetyl-CoA + 23 ATP + 14 NADPH + 17 H2O → Hexadecanoate (n-C16:0) + 8 CoA + 14 NADP+ + 23 ADP + 23 Phosphate + 10 H+ in the model. citrate shuttle, no gene assigned.
- L-Glutamate + ATP + 2 NADPH + 2 H+ → L-Proline + ADP + Phosphate + H2O + 2 NADP+ in the model. proline production from glutamate, no gene assigned.
- L-Glutamate + L-Glutamine + L-Aspartate + 5 ATP + 3 H2O + CO2 + NADPH → L-Arginine + Fumarate + 2-Oxoglutarate + 5 ADP + 5 Phosphate + 5 H+ + NADP+ in the model. Arginine production from glutammate and aspartate, no gene assigned.
- L-Methionine + L-Serine + CoA + 4 ATP + NAD+ + 4 H2O → L-Cysteine + Succinyl-CoA + 4 ADP + 4 Phosphate + 4 H+ + NADH + Ammonium + Methyl_group in the model. series of lumped reactions to make cysteine from serine and metathione, no gene assigned.

Subsystem: Urea cycle/amino group metabolism